Reduced-PrdC-Proteins (cpd36449) in ModelSEED biochemistry

formula C6H11N2O4R4SSe, charge 1; SMILES *[NH2+][C@@H](CS)C(=O)O**N[C@@H](C[SeH])C(=O)O*

Synonyms: a PrdC protein with thiol/selenol residues

MetaCyc Reduced-PrdC-Proteins

Formed in:
- H+ + 5-Aminopentanoate + Oxidized-PrdC-Proteins <=> D-Proline + Reduced-PrdC-Proteins (rxn46383, EC 1.21.4.1)
Consumed in:
- NAD + Reduced-PrdC-Proteins <=> NADH + 2 H+ + Oxidized-PrdC-Proteins (rxn57775)